Reaction: 1,6-kestotetraose (MNXM13857) [side 1] + H(+) (MNXM1) [side 1] + ADP (MNXM40333) [side 1] + phosphate (MNXM9) [side 1] = 1,6-kestotetraose (MNXM13857) [side 2] + ATP (MNXM3) [side 1] + H2O (WATER) [side 1]
Mass and charge balanced. Transport between compartments.
Compounds:
- 1,6-kestotetraose (MNXM13857; chebi:64835), C24H42O21, charge 0, SMILES OC[C@H]1O[C@@](CO)(OC[C@H]2O[C@@](CO[C@]3(CO)O[C@H](CO)[C@@H](O)[C@@H]3O)(O[C@H]3O[C@H](CO)[C@@H](O)[C@H](O)[C@H]3O)[C@@H](O)[C@@H]2O)[C@@H](O)[C@@H]1O
- H(+) (MNXM1; mnx:PROTON), H, charge 1, SMILES [H+]
- ADP (MNXM40333; chebi:456216), C10H12N5O10P2, charge -3, SMILES NC1=NC=NC2=C1N=CN2[C@@H]1O[C@H](COP(=O)([O-])OP(=O)([O-])[O-])[C@@H](O)[C@H]1O
- phosphate (MNXM9; chebi:43474), HO4P, charge -2, SMILES [H]OP(=O)([O-])[O-]
- ATP (MNXM3; chebi:30616), C10H12N5O13P3, charge -4, SMILES NC1=NC=NC2=C1N=CN2[C@@H]1O[C@H](COP(=O)([O-])OP(=O)([O-])OP(=O)([O-])[O-])[C@@H](O)[C@H]1O
- H2O (WATER; mnx:WATER), H2O, charge 0, SMILES [H]O[H]

The same reaction in each source database:
- ModelSEED: H2O [inside] + ATP [inside] + 1,6-kestotetraose [outside] = ADP [inside] + Phosphate [inside] + H+ [inside] + 1,6-kestotetraose [inside]

Names: TRANS-RXNAVI-26732.ce.brachyexp.BIFURCOSE_BIFURCOSE

Source identifiers: ModelSEED rxn29744
MetaNetX MNXR178964
